Ripk3: innate immunity interactions
Curated in InnateDB. Organism: Mus musculus.

Ripk3 physically associates with Mlkl (physical association). coimmunoprecipitation, fibroblast, connective tissue, PMID 23612963